# hsa-miR-4732-3p

Organism: Homo sapiens
Source: miRTarBase
Content: experimentally tested microRNA to target interactions; genes are those of the organism named

Repressed targets with strong evidence (1):
- MFSD12 (major facilitator superfamily domain containing 12): Luciferase reporter assay, Western blotting, qRT-PCR, Immunoprecipitaion (IP) (site GACCAAUCCACAGAAUCAGGGAG); PMID 38654325

Weak evidence from HITS-CLIP, PMID 19536157 (8):
MON1B GPAT4 ZNF177 HMGCLL1 C1D KSR2 EIF1AD PLEKHO2

Weak evidence from HITS-CLIP, PMID 23313552 (5):
MAP4K2, CYP27C1, PTBP1, SMC2, TYRO3

Weak evidence from HITS-CLIP, PMID 23706177 (1):
- HRH4 (histamine receptor H4)

Weak evidence from HITS-CLIP, PMID 23824327 (13):
GSR, SIX1, NEGR1, BACE2, FAM174B, EIF4E, HID1, GJB7, DDR2, TMEM59, PANK1, MIOX, CIB2

Weak evidence from HITS-CLIP, PMID 24906430 (1):
- LINS1 (lines homolog 1)

Weak evidence from HITS-CLIP, PMID 28735896 (6):
XPC, TNPO3, NCKAP1, ZBTB34, KREMEN1, CPLANE2

Weak evidence from PAR-CLIP, PMID 20371350 (5):
CLDN12, E2F3, PPP2CA, PRICKLE1, SLC35G1

Weak evidence from PAR-CLIP, PMID 21572407 (11):
- PCTP (phosphatidylcholine transfer protein)
- DYRK2 (dual specificity tyrosine phosphorylation regulated kinase 2)
- DHX33 (DEAH-box helicase 33)
- AFG2A (AAA ATPase AFG2A)
- ANAPC16 (anaphase promoting complex subunit 16)
- SESN2 (sestrin 2)
- SLC67A2 (solute carrier family 67 member 2)
- PPP1R37 (protein phosphatase 1 regulatory subunit 37)
- NUP37 (nucleoporin 37)
- UBR7 (ubiquitin protein ligase E3 component n-recognin 7)
- ANKRD33B (ankyrin repeat domain 33B)

Weak evidence from PAR-CLIP, PMID 22012620 (1):
HOXD1

Weak evidence from PAR-CLIP, PMID 22100165 (2):
- SH3BP5L (SH3 binding domain protein 5 like)
- ZNF25 (zinc finger protein 25)

Weak evidence from PAR-CLIP, PMID 22291592 (2):
RGS11, PLXDC1

Weak evidence from PAR-CLIP, PMID 23446348 (3):
- GOLGA8B (golgin A8 family member B)
- ZSWIM6 (zinc finger SWIM-type containing 6)
- YOD1 (YOD1 deubiquitinase)

Weak evidence from PAR-CLIP, PMID 23592263 (8):
- GOLGA8A (golgin A8 family member A)
- MAT2A (methionine adenosyltransferase 2A)
- SGPL1 (sphingosine-1-phosphate lyase 1)
- REST (RE1 silencing transcription factor)
- TRMT5 (tRNA methyltransferase 5)
- SACK1G (scaffolding CK1 anchoring protein G)
- EHD1 (EH domain containing 1)
- TOR2A (torsin family 2 member A)

Weak evidence from PAR-CLIP, PMID 24398324 (4):
- NBPF11 (NBPF member 11)
- SCARB2 (scavenger receptor class B member 2)
- SEMA4C (semaphorin 4C)
- ZNF385A (zinc finger protein 385A)

Weak evidence from PAR-CLIP, PMID 26701625 (4):
- HS6ST1 (heparan sulfate 6-O-sulfotransferase 1)
- NF2 (NF2, moesin-ezrin-radixin like (MERLIN) tumor suppressor)
- SEMA4B (semaphorin 4B)
- MKNK2 (MAPK interacting serine/threonine kinase 2)

Weak evidence from PAR-CLIP, PMID 27292025 (2):
CANT1, TACC2
